Relations of Homo sapiens AGTR1 in PhosphoSitePlus, through Pathway Commons

AGTR1 has its phosphorylation controlled by SRC [PMID 9516477, 15143154].